An enzyme

[Reaction]
an acetyl-[acp] + a 3-oxoacyl-[acp] = a 3-carboxymethyl-3-hydroxy-acyl-[acp] + [acp]

[Reactions in KEGG]
Acetyl-[acyl-carrier protein] + 3-Oxoacyl-[acyl-carrier protein] <=> 3-Carboxymethyl-3-hydroxy-acyl-[acp] + Acyl-carrier protein (R13237)

[Substrates]
acetyl-[acp]; 3-oxoacyl-[acp]

[Products]
3-carboxymethyl-3-hydroxy-acyl-[acp]; acp

The enzyme described above: 3-carboxymethyl-3-hydroxy-acyl-[acp] synthase
EC 2.3.3.22
Class: Transferases > Acyltransferases > Acyl groups converted into alkyl groups on transfer
Systematic name: acetyl-[acp]:3-oxoacyl-[acp] C-acetyltransferase (thioester-hydrolysing, carboxymethyl-forming)
Also called: HMG-CoA synthase-like enzyme; aprE (gene name); curD (gene name); corE (gene name); bryR (gene name); pedP (gene name); 3-carboxymethyl-3-hydroxy-acyl-[acyl-carrier protein] synthase

[Comment]
This family of enzymes participates in a process that introduces a methyl branch into nascent polyketide products. The process begins with EC 4.1.1.124, malonyl-[acp] decarboxylase, which converts the common extender unit malonyl-[acp] to acetyl-[acp]. The enzyme is a mutated form of a ketosynthase enzyme, in which a Cys residue in the active site is modified to a Ser residue, leaving the decarboxylase function intact, but nulifying the ability of the enzyme to form a carbon-carbon bond. Next, EC 2.3.3.22, 3-carboxymethyl-3-hydroxy-acyl-[acp] synthase, utilizes the acetyl group to introduce the branch at the beta position of 3-oxoacyl intermediates attached to a polyketide synthase, forming a 3-hydroxy-3-carboxymethyl intermediate. This is followed by dehydration catalysed by EC 4.2.1.181, 3-carboxymethyl-3-hydroxy-acyl-[acp] dehydratase (often referred to as an ECH1 domain), leaving a 3-carboxymethyl group and forming a double bond between the alpha and beta carbons. The process concludes with decarboxylation catalysed by EC 4.1.1.125, 4-carboxy-3-alkylbut-2-enoyl-[acp] decarboxylase (often referred to as an ECH2 domain), leaving a methyl branch at the beta carbon. The enzymes are usually encoded by a cluster of genes referred to as an "HMGS cassette", based on the similarity of the key enzyme to EC 2.3.3.10, hydroxymethylglutaryl-CoA synthase. While the enzyme is similar to EC 2.3.3.10, it is specific for an [acyl-carrier protein] (acp)-bound donor and does not interact with a CoA substrate as donor.

[Orthologs]
3-carboxymethyl-3-hydroxy-acyl-[acp] synthase (pksG, curD, K15311)

[History]
EC 2.3.3.22 created 2023

[References]
Erol O et al. Biosynthesis of the myxobacterial antibiotic corallopyronin A. Chembiochem 11:1253-65 (2010) PMID:20503218
Buchholz TJ et al. Polyketide beta-branching in bryostatin biosynthesis: identification of surrogate acetyl-ACP donors for BryR, an HMG-ACP synthase. Chem Biol 17:1092-100 (2010) PMID:21035732
Grindberg RV et al. Single cell genome amplification accelerates identification of the apratoxin biosynthetic pathway from a complex microbial assemblage. PLoS One 6:e18565 (2011) PMID:21533272
Maloney FP et al. Anatomy of the beta-branching enzyme of polyketide biosynthesis and its interaction with an acyl-ACP substrate. Proc Natl Acad Sci U S A 113:10316-21 (2016) PMID:27573844
Slocum ST et al. Chemoenzymatic Dissection of Polyketide beta-Branching in the Bryostatin Pathway. Methods Enzymol 604:207-236 (2018) PMID:29779653
